Organism: Homo sapiens

Regulation collected from pathway and interaction resources:
1. FOXP3 (Forkhead box protein P3) regulates transcription of [this gene product] [HTRIdb; PMID 20554955]

Intercellular roles and location: intracellular

Target: NME2P1
Identifier: O60361